Fatty acid beta-oxidation in Shigella dysenteriae serotype 1 (strain Sd197)

Class: Lipid metabolism

Member: 3-ketoacyl-CoA thiolase, gene fadA (SDY_3900), UniProt Q32A20, EC 2.3.1.16
  an acyl-CoA + acetyl-CoA = a 3-oxoacyl-CoA + CoA [RHEA:21564]
  Location: Cytoplasm
  Evidence for the pathway: by sequence model
Member: Fatty acid oxidation complex subunit alpha, gene fadB (SDY_3899), UniProt Q32A21, EC 4.2.1.17, 5.1.2.3, 5.3.3.8, 1.1.1.35
  a (3S)-3-hydroxyacyl-CoA + NAD(+) = a 3-oxoacyl-CoA + NADH + H(+) [RHEA:22432]
  a (3S)-3-hydroxyacyl-CoA = a (2E)-enoyl-CoA + H2O [RHEA:16105]
  a 4-saturated-(3S)-3-hydroxyacyl-CoA = a (3E)-enoyl-CoA + H2O [RHEA:20724]
  (3S)-3-hydroxybutanoyl-CoA = (3R)-3-hydroxybutanoyl-CoA [RHEA:21760]
  a (3Z)-enoyl-CoA = a 4-saturated (2E)-enoyl-CoA [RHEA:45900]
  a (3E)-enoyl-CoA = a 4-saturated (2E)-enoyl-CoA [RHEA:45228]
  Function: Involved in the aerobic and anaerobic degradation of long-chain fatty acids via beta-oxidation cycle. Catalyzes the formation of 3-oxoacyl-CoA from enoyl-CoA via L-3-hydroxyacyl-CoA. It can also use D-3-hydroxyacyl-CoA and cis-3-enoyl-CoA as substrate.
  Evidence for the pathway: by sequence model
Member: 3-ketoacyl-CoA thiolase, gene fadI (SDY_2543), UniProt Q32DJ3, EC 2.3.1.16
  an acyl-CoA + acetyl-CoA = a 3-oxoacyl-CoA + CoA [RHEA:21564]
  Location: Cytoplasm
  Function: Catalyzes the final step of fatty acid oxidation in which acetyl-CoA is released and the CoA ester of a fatty acid two carbons shorter is formed.
  Evidence for the pathway: by sequence model
Member: Fatty acid oxidation complex subunit alpha, gene fadJ (SDY_2542), UniProt Q32DJ4, EC 4.2.1.17, 5.1.2.3, 1.1.1.35
  a (3S)-3-hydroxyacyl-CoA = a (2E)-enoyl-CoA + H2O [RHEA:16105]
  a 4-saturated-(3S)-3-hydroxyacyl-CoA = a (3E)-enoyl-CoA + H2O [RHEA:20724]
  a (3S)-3-hydroxyacyl-CoA + NAD(+) = a 3-oxoacyl-CoA + NADH + H(+) [RHEA:22432]
  (3S)-3-hydroxybutanoyl-CoA = (3R)-3-hydroxybutanoyl-CoA [RHEA:21760]
  Location: Cytoplasm
  Evidence for the pathway: by sequence model
